ethyl 1-benzyl-3-hydroxy-2(5H)-oxopyrrole-4-carboxylate
Homo sapiens, Comparative Toxicogenomics Database, MeSH C067822

Ethyl 1-benzyl-3-hydroxy-2(5H)-oxopyrrole-4-carboxylate results in decreased activity of protein:
- AKR1B10 (PMID 18325492)

Interactions in context:
- ethyl 1-benzyl-3-hydroxy-2(5H)-oxopyrrole-4-carboxylate inhibits the reaction [AKR1B10 protein results in increased reduction of Daunorubicin] (PMID 19028477)
- ethyl 1-benzyl-3-hydroxy-2(5H)-oxopyrrole-4-carboxylate inhibits the reaction [AKR1B10 protein results in increased reduction of Glyceraldehyde] (PMID 19028477)
